Modular control of multiple pathways of Corynebacterium glutamicum for 5-aminolevulinic acid production
Modular control of multiple pathways of Corynebacterium glutamicum for 5-aminolevulinic acid production. Fanglan Ge, et al. AMB Express. 2021;11:179. PMC8712284, F4

Transcription profiles of key genes involved in TCA, C5, glutamate synthesis pathway and heme pathway in C. glutamicum F1-P, F1-A and F2-A

Candidate Homo sapiens genes, from OCR of the figure and alias matching: ANC, GAL, ARC, FLT4
